# Protein N5-methyl-L-arginine
KEGG compound C21190

## Properties
* Formula: C8H15N5O2R2

## Reactions
* S-Adenosyl-L-methionine + Protein-L-arginine <=> S-Adenosyl-L-homocysteine + Protein N5-methyl-L-arginine (R11221, EC 2.1.1.322)

## Comment
* Generic compound in reaction hierarchy

## Cross-references
* PubChem: 315431313
